Pathway: coenzyme A biosynthesis
Organism: Streptococcus thermophilus (strain ATCC BAA-491 / LMD-9)

Class: Cofactor biosynthesis

Sub-pathway: CoA from (R)-pantothenate
Step 1 of 5: Pantothenate kinase, gene coaA (STER_0851), UniProt Q03L30, EC 2.7.1.33
  (R)-pantothenate + ATP = (R)-4'-phosphopantothenate + ADP + H(+) [RHEA:16373]
  Location: Cytoplasm
  Evidence for the pathway: by sequence model
